MNXR159063: Acetyl CoA C acyltransferase cis dec 3 enoyl CoA C101d3

Reaction: 3 oxo 5Z dodedecenyl CoA (MNXM1091872) + CoA (MNXM727276) = 1-decanoyl-CoA (MNXM1092837) + acetyl-CoA (MNXM1104266)
Not balanced or not checked.
Compounds:
- 3 oxo 5Z dodedecenyl CoA (MNXM1091872; biggM:3oddccoa)
- CoA (MNXM727276; chebi:57287), C21H32N7O16P3S, charge -4, SMILES CC(C)(COP(=O)([O-])OP(=O)([O-])OC[C@H]1O[C@@H](N2C=NC3=C2N=CN=C3N)[C@H](O)[C@@H]1OP(=O)([O-])[O-])[C@@H](O)C(=O)NCCC(=O)NCCS
- 1-decanoyl-CoA (MNXM1092837; biggM:decoa)
- acetyl-CoA (MNXM1104266; chebi:57288), C23H34N7O17P3S, charge -4, SMILES CC(=O)SCCNC(=O)CCNC(=O)[C@H](O)C(C)(C)COP(=O)([O-])OP(=O)([O-])OC[C@H]1O[C@@H](N2C=NC3=C2N=CN=C3N)[C@H](O)[C@@H]1OP(=O)([O-])[O-]

The same reaction in each source database:
- BiGG KAT23 (Acetyl CoA C acyltransferase cis dec 3 enoyl CoA C101d3): Acetyl-CoA + 1-decanoyl-CoA = Coenzyme A + 3 oxo  5Z  dodedecenyl CoA
